DOCK6 (Homo sapiens): relations recorded in Comparative Toxicogenomics Database
Pathway Commons computed the links between genes from records about chemicals. Many just mean that two genes share a chemical or a treatment in the cited papers.

DOCK6 has its expression controlled by NOG [PMID 27188386].
DOCK6 has its state changed by AQP7 [PMID 11972053, 32406909]; AQP9 [PMID 11972053, 19341753, 32406909]; AS3MT [PMID 28537708, 32406909]; CTSL [PMID 23968587, 32406909]; GSTO1 [PMID 16930657, 32406909]; PNP [PMID 12928150, 19248796, 32406909]; SLCO1B1 [PMID 16479312, 32406909].
DOCK6 is affected by 4,4'-sulfonyldiphenol [PMID 31601247]; Aflatoxin B2 alpha [PMID 30157460]; FR900359 [PMID 37730182]; Lactic Acid [PMID 30851411]; N-methyl-4-phenylpyridinium [PMID 24810058]; acrylamide [PMID 32763439]; aflatoxin B1 [PMID 30157460]; all-trans-retinoic acid [PMID 33167477]; arsenite(3-) [PMID 23974009, 32406909]; atrazine [PMID 22378314]; benzo[a]pyrene [PMID 30157460]; bisphenol A [PMID 31601247]; cadmium atom [PMID 35301059]; cobalt dichloride [PMID 19320972]; cyclosporin A [PMID 25562108]; dicrotophos [PMID 28302478]; dorsomorphin [PMID 27188386]; doxorubicin [PMID 29803840]; entinostat [PMID 27188386]; fulvestrant [PMID 31601247]; ivermectin [PMID 32959892]; lead(0) [PMID 19921347]; mercury dibromide [PMID 26272509, 27188386]; methotrexate [PMID 24449571]; p-chloromercuribenzoic acid [PMID 26272509, 27188386].
DOCK6 is affected by phenylmercury acetate [PMID 26272509, 27188386]; sunitinib [PMID 31533062]; temozolomide [PMID 31758290]; thimerosal [PMID 27188386]; valproic acid [PMID 25979313].
DOCK6 is in a complex with G3BP1.